1-Methyl-4-phenyl-1,2,3,6-tetrahydropyridine (part 4 of 8)
Mus musculus, Comparative Toxicogenomics Database, MeSH D015632

- [Nicotine co-treated with 1-Methyl-4-phenyl-1,2,3,6-tetrahydropyridine] results in decreased expression of MRPL10 mRNA (PMID 20230807)
- Nicotine inhibits the reaction [1-Methyl-4-phenyl-1,2,3,6-tetrahydropyridine results in decreased expression of MRPL10 mRNA] (PMID 20230807)
- [Caffeine co-treated with 1-Methyl-4-phenyl-1,2,3,6-tetrahydropyridine] results in increased expression of MRPL20 mRNA (PMID 20230807)
- Caffeine inhibits the reaction [1-Methyl-4-phenyl-1,2,3,6-tetrahydropyridine results in decreased expression of MRPL20 mRNA] (PMID 20230807)
- [Nicotine co-treated with 1-Methyl-4-phenyl-1,2,3,6-tetrahydropyridine] results in increased expression of MRPL20 mRNA (PMID 20230807)
- Nicotine inhibits the reaction [1-Methyl-4-phenyl-1,2,3,6-tetrahydropyridine results in decreased expression of MRPL20 mRNA] (PMID 20230807)
- [Caffeine co-treated with 1-Methyl-4-phenyl-1,2,3,6-tetrahydropyridine] results in increased expression of MRPL9 mRNA (PMID 20230807)
- Caffeine inhibits the reaction [1-Methyl-4-phenyl-1,2,3,6-tetrahydropyridine results in increased expression of MRPL9 mRNA] (PMID 20230807)
- [Nicotine co-treated with 1-Methyl-4-phenyl-1,2,3,6-tetrahydropyridine] results in increased expression of MRPL9 mRNA (PMID 20230807)
- Nicotine inhibits the reaction [1-Methyl-4-phenyl-1,2,3,6-tetrahydropyridine results in increased expression of MRPL9 mRNA] (PMID 20230807)
- [Caffeine co-treated with 1-Methyl-4-phenyl-1,2,3,6-tetrahydropyridine] results in increased expression of MT2 mRNA (PMID 20230807)
- Caffeine inhibits the reaction [1-Methyl-4-phenyl-1,2,3,6-tetrahydropyridine results in increased expression of MT2 mRNA] (PMID 20230807)
- [Nicotine co-treated with 1-Methyl-4-phenyl-1,2,3,6-tetrahydropyridine] results in increased expression of MT2 mRNA (PMID 20230807)
- Nicotine inhibits the reaction [1-Methyl-4-phenyl-1,2,3,6-tetrahydropyridine results in increased expression of MT2 mRNA] (PMID 20230807)
- [Nicotine co-treated with Polylactic Acid-Polyglycolic Acid Copolymer] inhibits the reaction [1-Methyl-4-phenyl-1,2,3,6-tetrahydropyridine results in increased expression of MT3 protein] (PMID 23933227)
- Nicotine inhibits the reaction [1-Methyl-4-phenyl-1,2,3,6-tetrahydropyridine results in increased expression of MT3 protein] (PMID 23933227)
- [Caffeine co-treated with 1-Methyl-4-phenyl-1,2,3,6-tetrahydropyridine] results in increased expression of MTCH1 mRNA (PMID 20230807)
- Caffeine promotes the reaction [1-Methyl-4-phenyl-1,2,3,6-tetrahydropyridine results in increased expression of MTCH1 mRNA] (PMID 20230807)
- [Nicotine co-treated with 1-Methyl-4-phenyl-1,2,3,6-tetrahydropyridine] results in decreased expression of MTCH1 mRNA (PMID 20230807)
- Nicotine inhibits the reaction [1-Methyl-4-phenyl-1,2,3,6-tetrahydropyridine results in increased expression of MTCH1 mRNA] (PMID 20230807)
- [Caffeine co-treated with 1-Methyl-4-phenyl-1,2,3,6-tetrahydropyridine] results in increased expression of MTF2 mRNA (PMID 20230807)
- Caffeine inhibits the reaction [1-Methyl-4-phenyl-1,2,3,6-tetrahydropyridine results in increased expression of MTF2 mRNA] (PMID 20230807)
- [Nicotine co-treated with 1-Methyl-4-phenyl-1,2,3,6-tetrahydropyridine] results in increased expression of MTF2 mRNA (PMID 20230807)
- Nicotine inhibits the reaction [1-Methyl-4-phenyl-1,2,3,6-tetrahydropyridine results in increased expression of MTF2 mRNA] (PMID 20230807)
- [Nicotine co-treated with Polylactic Acid-Polyglycolic Acid Copolymer] inhibits the reaction [1-Methyl-4-phenyl-1,2,3,6-tetrahydropyridine results in decreased expression of NCAM1 mRNA] (PMID 23933227)
- Nicotine inhibits the reaction [1-Methyl-4-phenyl-1,2,3,6-tetrahydropyridine results in decreased expression of NCAM1 mRNA] (PMID 23933227)
- [Caffeine co-treated with 1-Methyl-4-phenyl-1,2,3,6-tetrahydropyridine] results in decreased expression of NDUFB5 mRNA (PMID 20230807)
- Caffeine inhibits the reaction [1-Methyl-4-phenyl-1,2,3,6-tetrahydropyridine results in decreased expression of NDUFB5 mRNA] (PMID 20230807)
- [Nicotine co-treated with 1-Methyl-4-phenyl-1,2,3,6-tetrahydropyridine] results in increased expression of NDUFB5 mRNA (PMID 20230807)
- Nicotine inhibits the reaction [1-Methyl-4-phenyl-1,2,3,6-tetrahydropyridine results in decreased expression of NDUFB5 mRNA] (PMID 20230807)
- [Caffeine co-treated with 1-Methyl-4-phenyl-1,2,3,6-tetrahydropyridine] results in increased expression of NDUFS4 mRNA (PMID 20230807)
- Caffeine inhibits the reaction [1-Methyl-4-phenyl-1,2,3,6-tetrahydropyridine results in decreased expression of NDUFS4 mRNA] (PMID 20230807)
- 1,2-Dihydroxybenzene-3,5-Disulfonic Acid Disodium Salt inhibits the reaction [1-Methyl-4-phenyl-1,2,3,6-tetrahydropyridine results in decreased expression of NFE2L2 protein] (PMID 33368846)
- baicalin inhibits the reaction [1-Methyl-4-phenyl-1,2,3,6-tetrahydropyridine results in decreased expression of NFE2L2 protein] (PMID 38016618)
- Levodopa inhibits the reaction [1-Methyl-4-phenyl-1,2,3,6-tetrahydropyridine results in decreased expression of NFE2L2 protein] (PMID 33368846)
- NFE2L2 gene mutant form results in increased susceptibility to 1-Methyl-4-phenyl-1,2,3,6-tetrahydropyridine (PMID 22746536)
- salvianolic acid B inhibits the reaction [1-Methyl-4-phenyl-1,2,3,6-tetrahydropyridine results in decreased expression of NFE2L2 protein] (PMID 24991814)
- Vincamine inhibits the reaction [1-Methyl-4-phenyl-1,2,3,6-tetrahydropyridine results in decreased expression of NFE2L2 protein] (PMID 38629493)
- 1-Methyl-4-phenyl-1,2,3,6-tetrahydropyridine results in decreased expression of and results in increased phosphorylation of NFKBIA protein (PMID 37741537)
- sophoricoside inhibits the reaction [1-Methyl-4-phenyl-1,2,3,6-tetrahydropyridine results in decreased expression of and results in increased phosphorylation of NFKBIA protein] (PMID 37741537)
- Vincamine inhibits the reaction [1-Methyl-4-phenyl-1,2,3,6-tetrahydropyridine results in increased phosphorylation of NFKBIA protein] (PMID 38629493)
- [Nicotine co-treated with 1-Methyl-4-phenyl-1,2,3,6-tetrahydropyridine] results in decreased expression of NGB mRNA (PMID 20230807)
- Nicotine inhibits the reaction [1-Methyl-4-phenyl-1,2,3,6-tetrahydropyridine results in decreased expression of NGB mRNA] (PMID 20230807)
- baicalin inhibits the reaction [1-Methyl-4-phenyl-1,2,3,6-tetrahydropyridine results in increased expression of NLRP3 protein] (PMID 38016618)
- NOS1 protein affects the reaction [1-Methyl-4-phenyl-1,2,3,6-tetrahydropyridine results in increased ribosylation of Adenosine Diphosphate Ribose] (PMID 10318960)
- amentoflavone inhibits the reaction [1-Methyl-4-phenyl-1,2,3,6-tetrahydropyridine results in increased expression of NOS2 protein] (PMID 28185818)
- benserazide, levodopa drug combination inhibits the reaction [1-Methyl-4-phenyl-1,2,3,6-tetrahydropyridine results in increased expression of NOS2 protein] (PMID 28185818)
- CNB 001 inhibits the reaction [1-Methyl-4-phenyl-1,2,3,6-tetrahydropyridine results in increased expression of NOS2 protein] (PMID 24995576)
- [Nicotine co-treated with Polylactic Acid-Polyglycolic Acid Copolymer] inhibits the reaction [1-Methyl-4-phenyl-1,2,3,6-tetrahydropyridine results in increased expression of NOS2 protein] (PMID 23933227)
- Nicotine inhibits the reaction [1-Methyl-4-phenyl-1,2,3,6-tetrahydropyridine results in increased expression of NOS2 protein] (PMID 23933227)
- sophoricoside inhibits the reaction [1-Methyl-4-phenyl-1,2,3,6-tetrahydropyridine results in increased expression of NOS2 mRNA] (PMID 37741537)
- VIP protein inhibits the reaction [1-Methyl-4-phenyl-1,2,3,6-tetrahydropyridine results in increased activity of NOS2 protein] (PMID 12626429)
- [Caffeine co-treated with 1-Methyl-4-phenyl-1,2,3,6-tetrahydropyridine] results in decreased expression of NPL mRNA (PMID 20230807)
- Caffeine inhibits the reaction [1-Methyl-4-phenyl-1,2,3,6-tetrahydropyridine results in decreased expression of NPL mRNA] (PMID 20230807)
- [Nicotine co-treated with 1-Methyl-4-phenyl-1,2,3,6-tetrahydropyridine] results in decreased expression of NPL mRNA (PMID 20230807)
- Nicotine inhibits the reaction [1-Methyl-4-phenyl-1,2,3,6-tetrahydropyridine results in decreased expression of NPL mRNA] (PMID 20230807)
- 1,1-bis(3'-indolyl)-1-(4-chlorophenyl)methane inhibits the reaction [[1-Methyl-4-phenyl-1,2,3,6-tetrahydropyridine co-treated with Probenecid] affects the localization of and results in decreased expression of NR4A2 protein] (PMID 25406165)
- [1-Methyl-4-phenyl-1,2,3,6-tetrahydropyridine co-treated with Probenecid] affects the localization of and results in decreased expression of NR4A2 protein (PMID 25406165)
- [Caffeine co-treated with 1-Methyl-4-phenyl-1,2,3,6-tetrahydropyridine] results in increased expression of NSF mRNA (PMID 20230807)
- Caffeine promotes the reaction [1-Methyl-4-phenyl-1,2,3,6-tetrahydropyridine results in increased expression of NSF mRNA] (PMID 20230807)
- [Nicotine co-treated with 1-Methyl-4-phenyl-1,2,3,6-tetrahydropyridine] results in decreased expression of NSF mRNA (PMID 20230807)
- Nicotine inhibits the reaction [1-Methyl-4-phenyl-1,2,3,6-tetrahydropyridine results in increased expression of NSF mRNA] (PMID 20230807)
- [Caffeine co-treated with 1-Methyl-4-phenyl-1,2,3,6-tetrahydropyridine] results in increased expression of NUPR1 mRNA (PMID 20230807)
- Caffeine inhibits the reaction [1-Methyl-4-phenyl-1,2,3,6-tetrahydropyridine results in increased expression of NUPR1 mRNA] (PMID 20230807)
- [Nicotine co-treated with 1-Methyl-4-phenyl-1,2,3,6-tetrahydropyridine] results in increased expression of NUPR1 mRNA (PMID 20230807)
- Nicotine inhibits the reaction [1-Methyl-4-phenyl-1,2,3,6-tetrahydropyridine results in increased expression of NUPR1 mRNA] (PMID 20230807)
- [Probenecid co-treated with 1-Methyl-4-phenyl-1,2,3,6-tetrahydropyridine] results in decreased expression of OCLN protein (PMID 25064079)
- Trehalose inhibits the reaction [[Probenecid co-treated with 1-Methyl-4-phenyl-1,2,3,6-tetrahydropyridine] results in decreased expression of OCLN protein] (PMID 25064079)
- [Caffeine co-treated with 1-Methyl-4-phenyl-1,2,3,6-tetrahydropyridine] results in decreased expression of P3H3 mRNA (PMID 20230807)
- Caffeine inhibits the reaction [1-Methyl-4-phenyl-1,2,3,6-tetrahydropyridine results in increased expression of P3H3 mRNA] (PMID 20230807)
- [Nicotine co-treated with 1-Methyl-4-phenyl-1,2,3,6-tetrahydropyridine] results in increased expression of P3H3 mRNA (PMID 20230807)
- Nicotine inhibits the reaction [1-Methyl-4-phenyl-1,2,3,6-tetrahydropyridine results in increased expression of P3H3 mRNA] (PMID 20230807)
- [Caffeine co-treated with 1-Methyl-4-phenyl-1,2,3,6-tetrahydropyridine] results in increased expression of PAK2 mRNA (PMID 20230807)
- Caffeine inhibits the reaction [1-Methyl-4-phenyl-1,2,3,6-tetrahydropyridine results in increased expression of PAK2 mRNA] (PMID 20230807)
- [Nicotine co-treated with 1-Methyl-4-phenyl-1,2,3,6-tetrahydropyridine] results in increased expression of PAK2 mRNA (PMID 20230807)
- Nicotine inhibits the reaction [1-Methyl-4-phenyl-1,2,3,6-tetrahydropyridine results in increased expression of PAK2 mRNA] (PMID 20230807)
- [Nicotine co-treated with 1-Methyl-4-phenyl-1,2,3,6-tetrahydropyridine] results in increased expression of PARK7 mRNA (PMID 20230807)
- Nicotine inhibits the reaction [1-Methyl-4-phenyl-1,2,3,6-tetrahydropyridine results in increased expression of PARK7 mRNA] (PMID 20230807)
- PARK7 protein inhibits the reaction [PINK1 protein affects the susceptibility to 1-Methyl-4-phenyl-1,2,3,6-tetrahydropyridine] (PMID 22511790)
- PARK7 protein results in decreased susceptibility to 1-Methyl-4-phenyl-1,2,3,6-tetrahydropyridine (PMID 15784737)
- PARP1 protein results in increased susceptibility to 1-Methyl-4-phenyl-1,2,3,6-tetrahydropyridine (PMID 10318960)
- [PARP1 protein results in increased susceptibility to 1-Methyl-4-phenyl-1,2,3,6-tetrahydropyridine] which results in increased abundance of 3,4-Dihydroxyphenylacetic Acid (PMID 10318960)
- [PARP1 protein results in increased susceptibility to 1-Methyl-4-phenyl-1,2,3,6-tetrahydropyridine] which results in increased abundance of Dopamine (PMID 10318960)
- [PARP1 protein results in increased susceptibility to 1-Methyl-4-phenyl-1,2,3,6-tetrahydropyridine] which results in increased abundance of Homovanillic Acid (PMID 10318960)
- [Caffeine co-treated with 1-Methyl-4-phenyl-1,2,3,6-tetrahydropyridine] results in decreased expression of PDIA6 mRNA (PMID 20230807)
- Caffeine inhibits the reaction [1-Methyl-4-phenyl-1,2,3,6-tetrahydropyridine results in decreased expression of PDIA6 mRNA] (PMID 20230807)
- [Nicotine co-treated with 1-Methyl-4-phenyl-1,2,3,6-tetrahydropyridine] results in increased expression of PDIA6 mRNA (PMID 20230807)
- Nicotine inhibits the reaction [1-Methyl-4-phenyl-1,2,3,6-tetrahydropyridine results in decreased expression of PDIA6 mRNA] (PMID 20230807)
- TGM2 protein affects the reaction [1-Methyl-4-phenyl-1,2,3,6-tetrahydropyridine results in increased expression of PECAM1 protein] (PMID 30195017)
- [Caffeine co-treated with 1-Methyl-4-phenyl-1,2,3,6-tetrahydropyridine] results in increased expression of PFDN1 mRNA (PMID 20230807)
- Caffeine promotes the reaction [1-Methyl-4-phenyl-1,2,3,6-tetrahydropyridine results in increased expression of PFDN1 mRNA] (PMID 20230807)
- [Nicotine co-treated with 1-Methyl-4-phenyl-1,2,3,6-tetrahydropyridine] results in increased expression of PFDN1 mRNA (PMID 20230807)
- Nicotine inhibits the reaction [1-Methyl-4-phenyl-1,2,3,6-tetrahydropyridine results in increased expression of PFDN1 mRNA] (PMID 20230807)
- [Caffeine co-treated with 1-Methyl-4-phenyl-1,2,3,6-tetrahydropyridine] results in decreased expression of PHB1 mRNA (PMID 20230807)
- Caffeine inhibits the reaction [1-Methyl-4-phenyl-1,2,3,6-tetrahydropyridine results in decreased expression of PHB1 mRNA] (PMID 20230807)
- [Nicotine co-treated with 1-Methyl-4-phenyl-1,2,3,6-tetrahydropyridine] results in decreased expression of PHB1 mRNA (PMID 20230807)
- Nicotine inhibits the reaction [1-Methyl-4-phenyl-1,2,3,6-tetrahydropyridine results in decreased expression of PHB1 mRNA] (PMID 20230807)
- [Caffeine co-treated with 1-Methyl-4-phenyl-1,2,3,6-tetrahydropyridine] results in increased expression of PHTF1 mRNA (PMID 20230807)
- Caffeine inhibits the reaction [1-Methyl-4-phenyl-1,2,3,6-tetrahydropyridine results in decreased expression of PHTF1 mRNA] (PMID 20230807)
- [Nicotine co-treated with 1-Methyl-4-phenyl-1,2,3,6-tetrahydropyridine] results in decreased expression of PHTF1 mRNA (PMID 20230807)
- Nicotine inhibits the reaction [1-Methyl-4-phenyl-1,2,3,6-tetrahydropyridine results in decreased expression of PHTF1 mRNA] (PMID 20230807)
- [Caffeine co-treated with 1-Methyl-4-phenyl-1,2,3,6-tetrahydropyridine] results in increased expression of PIDD1 mRNA (PMID 20230807)
- Caffeine inhibits the reaction [1-Methyl-4-phenyl-1,2,3,6-tetrahydropyridine results in increased expression of PIDD1 mRNA] (PMID 20230807)
- [Nicotine co-treated with 1-Methyl-4-phenyl-1,2,3,6-tetrahydropyridine] results in increased expression of PIDD1 mRNA (PMID 20230807)
- Nicotine inhibits the reaction [1-Methyl-4-phenyl-1,2,3,6-tetrahydropyridine results in increased expression of PIDD1 mRNA] (PMID 20230807)
- [Caffeine co-treated with 1-Methyl-4-phenyl-1,2,3,6-tetrahydropyridine] results in increased expression of PIGC mRNA (PMID 20230807)
- Caffeine inhibits the reaction [1-Methyl-4-phenyl-1,2,3,6-tetrahydropyridine results in increased expression of PIGC mRNA] (PMID 20230807)
- [Nicotine co-treated with 1-Methyl-4-phenyl-1,2,3,6-tetrahydropyridine] results in increased expression of PIGC mRNA (PMID 20230807)
- Nicotine inhibits the reaction [1-Methyl-4-phenyl-1,2,3,6-tetrahydropyridine results in increased expression of PIGC mRNA] (PMID 20230807)
- juglone inhibits the reaction [1-Methyl-4-phenyl-1,2,3,6-tetrahydropyridine results in increased expression of PIN1 mRNA] (PMID 23754278)
- juglone inhibits the reaction [1-Methyl-4-phenyl-1,2,3,6-tetrahydropyridine results in increased expression of PIN1 protein] (PMID 23754278)
- [Nicotine co-treated with 1-Methyl-4-phenyl-1,2,3,6-tetrahydropyridine] results in decreased expression of PIN1 mRNA (PMID 20230807)
- Nicotine inhibits the reaction [1-Methyl-4-phenyl-1,2,3,6-tetrahydropyridine results in increased expression of PIN1 mRNA] (PMID 20230807)
- AM 1241 inhibits the reaction [1-Methyl-4-phenyl-1,2,3,6-tetrahydropyridine results in decreased expression of PINK1 mRNA] (PMID 28978077)
- AM 1241 inhibits the reaction [1-Methyl-4-phenyl-1,2,3,6-tetrahydropyridine results in decreased expression of PINK1 protein] (PMID 28978077)
- PINK1 protein affects the susceptibility to 1-Methyl-4-phenyl-1,2,3,6-tetrahydropyridine (PMID 22511790)
- PRKN protein inhibits the reaction [PINK1 protein affects the susceptibility to 1-Methyl-4-phenyl-1,2,3,6-tetrahydropyridine] (PMID 22511790)
- [Caffeine co-treated with 1-Methyl-4-phenyl-1,2,3,6-tetrahydropyridine] results in increased expression of PIP5K1C mRNA (PMID 20230807)
- Caffeine inhibits the reaction [1-Methyl-4-phenyl-1,2,3,6-tetrahydropyridine results in increased expression of PIP5K1C mRNA] (PMID 20230807)
- [Nicotine co-treated with 1-Methyl-4-phenyl-1,2,3,6-tetrahydropyridine] results in increased expression of PIP5K1C mRNA (PMID 20230807)
- Nicotine inhibits the reaction [1-Methyl-4-phenyl-1,2,3,6-tetrahydropyridine results in increased expression of PIP5K1C mRNA] (PMID 20230807)
- [Nicotine co-treated with 1-Methyl-4-phenyl-1,2,3,6-tetrahydropyridine] results in increased expression of PLAA mRNA (PMID 20230807)
- Nicotine inhibits the reaction [1-Methyl-4-phenyl-1,2,3,6-tetrahydropyridine results in increased expression of PLAA mRNA] (PMID 20230807)
- PNOC affects the susceptibility to 1-Methyl-4-phenyl-1,2,3,6-tetrahydropyridine (PMID 16237164)
- PNOC protein affects the susceptibility to 1-Methyl-4-phenyl-1,2,3,6-tetrahydropyridine (PMID 26687234)
- [Caffeine co-treated with 1-Methyl-4-phenyl-1,2,3,6-tetrahydropyridine] results in increased expression of PNPLA8 mRNA (PMID 20230807)
- Caffeine inhibits the reaction [1-Methyl-4-phenyl-1,2,3,6-tetrahydropyridine results in increased expression of PNPLA8 mRNA] (PMID 20230807)
- [Nicotine co-treated with 1-Methyl-4-phenyl-1,2,3,6-tetrahydropyridine] results in increased expression of PNPLA8 mRNA (PMID 20230807)
- Nicotine inhibits the reaction [1-Methyl-4-phenyl-1,2,3,6-tetrahydropyridine results in increased expression of PNPLA8 mRNA] (PMID 20230807)
- [Caffeine co-treated with 1-Methyl-4-phenyl-1,2,3,6-tetrahydropyridine] results in increased expression of PPM1B mRNA (PMID 20230807)
- Caffeine inhibits the reaction [1-Methyl-4-phenyl-1,2,3,6-tetrahydropyridine results in decreased expression of PPM1B mRNA] (PMID 20230807)
- [Nicotine co-treated with 1-Methyl-4-phenyl-1,2,3,6-tetrahydropyridine] results in decreased expression of PPM1B mRNA (PMID 20230807)
- Nicotine inhibits the reaction [1-Methyl-4-phenyl-1,2,3,6-tetrahydropyridine results in decreased expression of PPM1B mRNA] (PMID 20230807)
- [Caffeine co-treated with 1-Methyl-4-phenyl-1,2,3,6-tetrahydropyridine] results in increased expression of PPP2R3C mRNA (PMID 20230807)
- Caffeine inhibits the reaction [1-Methyl-4-phenyl-1,2,3,6-tetrahydropyridine results in increased expression of PPP2R3C mRNA] (PMID 20230807)
- [Nicotine co-treated with 1-Methyl-4-phenyl-1,2,3,6-tetrahydropyridine] results in increased expression of PPP2R3C mRNA (PMID 20230807)
- Nicotine inhibits the reaction [1-Methyl-4-phenyl-1,2,3,6-tetrahydropyridine results in increased expression of PPP2R3C mRNA] (PMID 20230807)
- Levodopa inhibits the reaction [1-Methyl-4-phenyl-1,2,3,6-tetrahydropyridine results in decreased expression of PRDX2 protein] (PMID 23562983)
- Minocycline inhibits the reaction [1-Methyl-4-phenyl-1,2,3,6-tetrahydropyridine results in decreased expression of PRDX2 protein] (PMID 23562983)
- tetrakis(N-methyl-4-pyridiniumyl)porphine manganese(III) complex inhibits the reaction [1-Methyl-4-phenyl-1,2,3,6-tetrahydropyridine results in decreased expression of PRDX2 protein] (PMID 23562983)
- Levodopa inhibits the reaction [1-Methyl-4-phenyl-1,2,3,6-tetrahydropyridine results in decreased expression of PRDX3 protein] (PMID 23562983)
- Minocycline inhibits the reaction [1-Methyl-4-phenyl-1,2,3,6-tetrahydropyridine results in decreased expression of PRDX3 protein] (PMID 23562983)
- [Nicotine co-treated with 1-Methyl-4-phenyl-1,2,3,6-tetrahydropyridine] results in decreased expression of PRDX3 mRNA (PMID 20230807)
- Nicotine inhibits the reaction [1-Methyl-4-phenyl-1,2,3,6-tetrahydropyridine results in increased expression of PRDX3 mRNA] (PMID 20230807)
- tetrakis(N-methyl-4-pyridiniumyl)porphine manganese(III) complex inhibits the reaction [1-Methyl-4-phenyl-1,2,3,6-tetrahydropyridine results in decreased expression of PRDX3 protein] (PMID 23562983)
- [Nicotine co-treated with 1-Methyl-4-phenyl-1,2,3,6-tetrahydropyridine] results in decreased expression of PRKAB1 mRNA (PMID 20230807)
- Nicotine inhibits the reaction [1-Methyl-4-phenyl-1,2,3,6-tetrahydropyridine results in decreased expression of PRKAB1 mRNA] (PMID 20230807)
- AM 1241 inhibits the reaction [1-Methyl-4-phenyl-1,2,3,6-tetrahydropyridine results in decreased expression of PRKN mRNA] (PMID 28978077)
- AM 1241 inhibits the reaction [1-Methyl-4-phenyl-1,2,3,6-tetrahydropyridine results in decreased expression of PRKN protein] (PMID 28978077)
- PRKN protein results in decreased susceptibility to 1-Methyl-4-phenyl-1,2,3,6-tetrahydropyridine (PMID 23643664)
- [Nicotine co-treated with 1-Methyl-4-phenyl-1,2,3,6-tetrahydropyridine] results in decreased expression of PSMC2 mRNA (PMID 20230807)
- Nicotine inhibits the reaction [1-Methyl-4-phenyl-1,2,3,6-tetrahydropyridine results in decreased expression of PSMC2 mRNA] (PMID 20230807)
- [Caffeine co-treated with 1-Methyl-4-phenyl-1,2,3,6-tetrahydropyridine] results in decreased expression of PSMC5 mRNA (PMID 20230807)
- Caffeine inhibits the reaction [1-Methyl-4-phenyl-1,2,3,6-tetrahydropyridine results in decreased expression of PSMC5 mRNA] (PMID 20230807)
- [Nicotine co-treated with 1-Methyl-4-phenyl-1,2,3,6-tetrahydropyridine] results in decreased expression of PSMC5 mRNA (PMID 20230807)
- Nicotine inhibits the reaction [1-Methyl-4-phenyl-1,2,3,6-tetrahydropyridine results in decreased expression of PSMC5 mRNA] (PMID 20230807)
- [Nicotine co-treated with 1-Methyl-4-phenyl-1,2,3,6-tetrahydropyridine] results in decreased expression of PSMG2 mRNA (PMID 20230807)
- Nicotine inhibits the reaction [1-Methyl-4-phenyl-1,2,3,6-tetrahydropyridine results in increased expression of PSMG2 mRNA] (PMID 20230807)
- [Caffeine co-treated with 1-Methyl-4-phenyl-1,2,3,6-tetrahydropyridine] results in increased expression of PS-MODR4 mRNA (PMID 20230807)
- Caffeine inhibits the reaction [1-Methyl-4-phenyl-1,2,3,6-tetrahydropyridine results in decreased expression of PS-MODR4 mRNA] (PMID 20230807)
- CNB 001 inhibits the reaction [1-Methyl-4-phenyl-1,2,3,6-tetrahydropyridine results in increased expression of PTGS2 protein] (PMID 24995576)
- sophoricoside inhibits the reaction [1-Methyl-4-phenyl-1,2,3,6-tetrahydropyridine results in increased expression of PTGS2 mRNA] (PMID 37741537)
- baicalin inhibits the reaction [1-Methyl-4-phenyl-1,2,3,6-tetrahydropyridine results in increased expression of PYCARD protein] (PMID 38016618)
- [Nicotine co-treated with 1-Methyl-4-phenyl-1,2,3,6-tetrahydropyridine] results in increased expression of PYCARD mRNA (PMID 20230807)
- Nicotine inhibits the reaction [1-Methyl-4-phenyl-1,2,3,6-tetrahydropyridine results in increased expression of PYCARD mRNA] (PMID 20230807)
- [Nicotine co-treated with 1-Methyl-4-phenyl-1,2,3,6-tetrahydropyridine] results in increased expression of RAB2 mRNA (PMID 20230807)
- Nicotine inhibits the reaction [1-Methyl-4-phenyl-1,2,3,6-tetrahydropyridine results in increased expression of RAB2 mRNA] (PMID 20230807)
- 1-Methyl-4-phenyl-1,2,3,6-tetrahydropyridine promotes the reaction [SNCA protein mutant form binds to RAB3A protein] (PMID 15099020)
- 1-Methyl-4-phenyl-1,2,3,6-tetrahydropyridine promotes the reaction [SNCA protein mutant form binds to RAB5A protein] (PMID 15099020)
- [Caffeine co-treated with 1-Methyl-4-phenyl-1,2,3,6-tetrahydropyridine] results in increased expression of RAB7 mRNA (PMID 20230807)
- Caffeine inhibits the reaction [1-Methyl-4-phenyl-1,2,3,6-tetrahydropyridine results in decreased expression of RAB7 mRNA] (PMID 20230807)
- [Nicotine co-treated with 1-Methyl-4-phenyl-1,2,3,6-tetrahydropyridine] results in decreased expression of RAB7 mRNA (PMID 20230807)
- Nicotine inhibits the reaction [1-Methyl-4-phenyl-1,2,3,6-tetrahydropyridine results in decreased expression of RAB7 mRNA] (PMID 20230807)
- 1-Methyl-4-phenyl-1,2,3,6-tetrahydropyridine promotes the reaction [SNCA protein mutant form binds to RAB8A protein] (PMID 15099020)
- [Caffeine co-treated with 1-Methyl-4-phenyl-1,2,3,6-tetrahydropyridine] results in decreased expression of RAD1 mRNA (PMID 20230807)
- Caffeine inhibits the reaction [1-Methyl-4-phenyl-1,2,3,6-tetrahydropyridine results in increased expression of RAD1 mRNA] (PMID 20230807)
- [Nicotine co-treated with 1-Methyl-4-phenyl-1,2,3,6-tetrahydropyridine] results in decreased expression of RAD1 mRNA (PMID 20230807)
- Nicotine inhibits the reaction [1-Methyl-4-phenyl-1,2,3,6-tetrahydropyridine results in increased expression of RAD1 mRNA] (PMID 20230807)
- [Caffeine co-treated with 1-Methyl-4-phenyl-1,2,3,6-tetrahydropyridine] results in increased expression of RAD50 mRNA (PMID 20230807)
- Caffeine inhibits the reaction [1-Methyl-4-phenyl-1,2,3,6-tetrahydropyridine results in increased expression of RAD50 mRNA] (PMID 20230807)
- [Nicotine co-treated with 1-Methyl-4-phenyl-1,2,3,6-tetrahydropyridine] results in decreased expression of RAD50 mRNA (PMID 20230807)
- Nicotine inhibits the reaction [1-Methyl-4-phenyl-1,2,3,6-tetrahydropyridine results in increased expression of RAD50 mRNA] (PMID 20230807)
- [Caffeine co-treated with 1-Methyl-4-phenyl-1,2,3,6-tetrahydropyridine] results in increased expression of RASA3 mRNA (PMID 20230807)
- Caffeine promotes the reaction [1-Methyl-4-phenyl-1,2,3,6-tetrahydropyridine results in increased expression of RASA3 mRNA] (PMID 20230807)
- [Nicotine co-treated with 1-Methyl-4-phenyl-1,2,3,6-tetrahydropyridine] results in increased expression of RASA3 mRNA (PMID 20230807)
- Nicotine inhibits the reaction [1-Methyl-4-phenyl-1,2,3,6-tetrahydropyridine results in increased expression of RASA3 mRNA] (PMID 20230807)
- [Caffeine co-treated with 1-Methyl-4-phenyl-1,2,3,6-tetrahydropyridine] results in increased expression of RBBP4 mRNA (PMID 20230807)
- Caffeine inhibits the reaction [1-Methyl-4-phenyl-1,2,3,6-tetrahydropyridine results in decreased expression of RBBP4 mRNA] (PMID 20230807)
- [Nicotine co-treated with 1-Methyl-4-phenyl-1,2,3,6-tetrahydropyridine] results in decreased expression of RBBP4 mRNA (PMID 20230807)
- Nicotine promotes the reaction [1-Methyl-4-phenyl-1,2,3,6-tetrahydropyridine results in decreased expression of RBBP4 mRNA] (PMID 20230807)
- [Caffeine co-treated with 1-Methyl-4-phenyl-1,2,3,6-tetrahydropyridine] results in increased expression of RBBP5 mRNA (PMID 20230807)
- Caffeine inhibits the reaction [1-Methyl-4-phenyl-1,2,3,6-tetrahydropyridine results in increased expression of RBBP5 mRNA] (PMID 20230807)
- [Nicotine co-treated with 1-Methyl-4-phenyl-1,2,3,6-tetrahydropyridine] results in decreased expression of RBBP5 mRNA (PMID 20230807)
- Nicotine inhibits the reaction [1-Methyl-4-phenyl-1,2,3,6-tetrahydropyridine results in increased expression of RBBP5 mRNA] (PMID 20230807)
- baicalin inhibits the reaction [1-Methyl-4-phenyl-1,2,3,6-tetrahydropyridine results in increased phosphorylation of RELA protein] (PMID 38016618)
- Melatonin inhibits the reaction [1-Methyl-4-phenyl-1,2,3,6-tetrahydropyridine results in increased expression of RELA protein] (PMID 34808223)
- sophoricoside inhibits the reaction [1-Methyl-4-phenyl-1,2,3,6-tetrahydropyridine results in increased phosphorylation of RELA protein] (PMID 37741537)
- Vincamine inhibits the reaction [1-Methyl-4-phenyl-1,2,3,6-tetrahydropyridine results in increased phosphorylation of RELA protein] (PMID 38629493)
- [Caffeine co-treated with 1-Methyl-4-phenyl-1,2,3,6-tetrahydropyridine] results in increased expression of RGS2 mRNA (PMID 20230807)
- Caffeine inhibits the reaction [1-Methyl-4-phenyl-1,2,3,6-tetrahydropyridine results in decreased expression of RGS2 mRNA] (PMID 20230807)
- [Nicotine co-treated with 1-Methyl-4-phenyl-1,2,3,6-tetrahydropyridine] results in decreased expression of RGS2 mRNA (PMID 20230807)
